Glutathione metabolism in Methanosarcina acetivorans C2A
Subsystem of OptFlux repository model iVS941, a genome-scale metabolic model of Methanosarcina acetivorans C2A. It holds 2 reactions and 2 genes.
The model file names no subsystems; reactions are grouped by the subsystem or pathway that their identifiers have in BiGG, VMH, KEGG or MetaCyc, so a group may be only a fragment of its pathway.

1. 5 Oxoproline amidohydrolase ATP hydrolysing (OPAH), EC 3.5.2.9
   5 Oxoproline + ATP + 2 H2O ⇌ ADP + L Glutamate + H + Phosphate  (cytosol)
   Genes: MA_RS11945 [MA2300]

2. RX glutathione R transferase (R03522)
   RX XR + Reduced glutathione ⇌ C01318 + R S Glutathione  (cytosol)
   Genes: MA_RS18825 [MA3610]

Genes: MA_RS11945, MA_RS18825